Wdr24 (MGI:MGI:2446285)
GO-CAM causal activity model. Organism: Mus musculus.

Annotated activities:
- Wdr24 has no recorded molecular function [no data found: GO_REF:0000015]
- Wdr24 acts causally upstream of or within protein localization to plasma membrane (input Akt1) [sequence orthology: PMID 31915252]
- Wdr24 acts causally upstream of or within positive regulation of protein kinase activity (input PR:000049942; output PR:000049940) [mutant phenotype: PMID 31915252]